glutaminyl-tRNAglⁿ biosynthesis via transamidation

Organisms with evidence: Arabidopsis thaliana
Source: PlantCyc 17.0

Reactions in order:
1. a tRNAGln + L-glutamate + ATP => an L-glutamyl-[tRNAGln] + AMP + pyrophosphate (EC 6.1.1.24; RXN-9386)
   no enzyme is linked to this step in the database
2. ATP + an L-glutamyl-[tRNAGln] => a 5-phosphooxy-L-glutamyl-[tRNAGln] + ADP (RXN-20082)
   no enzyme is linked to this step in the database
3. L-glutamine + H2O => L-glutamate + ammonia + H+ (EC 3.5.1.38, 3.5.1.2; GLUTAMIN-RXN)
   enzyme: glutaminase [Arabidopsis thaliana], encoded by PDX2 (AT5G60540); evidence: PMID 17468224. Note: The protein encoded by the Arabidopsis thaliana gene PDX2 was shown to have glutaminase activity. Mutants defective in this gene are arrested at the globular stage of embryo development.
4. a 5-phosphooxy-L-glutamyl-[tRNAGln] + ammonia => an L-glutaminyl-[tRNAGln] + phosphate (RXN-20083)
   no enzyme is linked to this step in the database
   follows step 2

Genes (1): PDX2

Identifier: PWY-5921
Pathway class: Aminoacyl-tRNA Charging
References: PMID 18441100, 9342321, 9048478

Summary:
The production of glutaminyl-tRNA-gln can occur in two different ways. In Gram-negative bacteria and in the cytosol of eukaryotic cells, there are separate tRNA synthetases for charging tRNAgln with L-glutamine and tRNAGlu with L-glutamate (see tRNA charging). However, Gram-positive bacteria (such as Bacillus subtilis), archaea and the chloroplasts and mitochondria of eukaryotic cells lack a synthetase for charging tRNAgln with L-glutamine (although in some protists and fungi, it is imported from the cytosol into mitochondria). This results in a misacylation of tRNAgln with L-glutamate by a nondiscriminating glutamyl-tRNAGlx synthetase. A second enzyme, glutamyl-tRNAGln amidotransferase, is used to transamidate the misacylated glutamyl-tRNA(gln) to glutaminyl-tRNA-gln. In [PMID 9342321] and in [PMID 18441100]). Other tRNA-dependent amino acid transformations have been reported for asparaginyl-tRNA, selenocysteinyl-tRNA and formylmethionyl-tRNA (reviewed in [PMID 9048478]).
